Compound: Doxefazepam
KEGG compound C19413

[Properties]
Formula: C17H14ClFN2O3
Exact mass: 348.0677
Mol weight: 348.7561

[Comment]
Same as: D07327

[Cross-references]
CAS: 40762-15-0
PubChem: 124490085
ChEBI: 82460
